Organism: Bacillus velezensis (strain DSM 23117 / BGSC 10A6 / LMG 26770 / FZB42) (Bacillus amyloliquefaciens subsp. plantarum)

Sub-pathway: isopentenyl diphosphate from 1-deoxy-D-xylulose 5-phosphate
Step 1 of 6: 1-deoxy-D-xylulose 5-phosphate reductoisomerase, gene dxr (RBAM_016390), UniProt A7Z4S6, EC 1.1.1.267
  1-deoxy-D-xylulose 5-phosphate + NADPH + H(+) => 2-C-methyl-D-erythritol 4-phosphate + NADP(+) [RHEA:13717]
  Cofactors: Mg(2+), Mn(2+)
  Function: Catalyzes the NADPH-dependent rearrangement and reduction of 1-deoxy-D-xylulose-5-phosphate (DXP) to 2-C-methyl-D-erythritol 4-phosphate (MEP).
  Evidence for the pathway: by sequence model
Step 2 of 6: 2-C-methyl-D-erythritol 4-phosphate cytidylyltransferase, gene ispD (RBAM_001150), UniProt A7Z0L2, EC 2.7.7.60
  2-C-methyl-D-erythritol 4-phosphate + CTP + H(+) = 4-CDP-2-C-methyl-D-erythritol + diphosphate [RHEA:13429]
  Evidence for the pathway: by sequence model
Step 3 of 6: 4-diphosphocytidyl-2-C-methyl-D-erythritol kinase, gene ispE (RBAM_000550), UniProt A7Z0G9, EC 2.7.1.148
  4-CDP-2-C-methyl-D-erythritol + ATP = 4-CDP-2-C-methyl-D-erythritol 2-phosphate + ADP + H(+) [RHEA:18437]
  Evidence for the pathway: by sequence model
Step 4 of 6: 2-C-methyl-D-erythritol 2,4-cyclodiphosphate synthase, gene ispF (RBAM_001160), UniProt A7Z0L3, EC 4.6.1.12
  4-CDP-2-C-methyl-D-erythritol 2-phosphate = 2-C-methyl-D-erythritol 2,4-cyclic diphosphate + CMP [RHEA:23864]
  Cofactors: a divalent metal cation
  Evidence for the pathway: by sequence model
Step 5 of 6: 4-hydroxy-3-methylbut-2-en-1-yl diphosphate synthase (flavodoxin), gene ispG (RBAM_023380), UniProt A7Z6S2, EC 1.17.7.3
  (2E)-4-hydroxy-3-methylbut-2-enyl diphosphate + oxidized [flavodoxin] + H2O + 2 H(+) = 2-C-methyl-D-erythritol 2,4-cyclic diphosphate + reduced [flavodoxin] [RHEA:43604]
  Cofactors: [4Fe-4S] cluster
  Function: Converts 2C-methyl-D-erythritol 2,4-cyclodiphosphate (ME-2,4cPP) into 1-hydroxy-2-methyl-2-(E)-butenyl 4-diphosphate.
  Evidence for the pathway: by sequence model
Step 6 of 6: 4-hydroxy-3-methylbut-2-enyl diphosphate reductase, gene ispH (RBAM_023470), UniProt A7Z6T1, EC 1.17.7.4
  isopentenyl diphosphate + 2 oxidized [2Fe-2S]-[ferredoxin] + H2O = (2E)-4-hydroxy-3-methylbut-2-enyl diphosphate + 2 reduced [2Fe-2S]-[ferredoxin] + 2 H(+) [RHEA:24488]
  dimethylallyl diphosphate + 2 oxidized [2Fe-2S]-[ferredoxin] + H2O = (2E)-4-hydroxy-3-methylbut-2-enyl diphosphate + 2 reduced [2Fe-2S]-[ferredoxin] + 2 H(+) [RHEA:24825]
  Cofactors: [4Fe-4S] cluster
  Evidence for the pathway: by sequence model

Pathway: isopentenyl diphosphate biosynthesis via DXP pathway (isoprenoid biosynthesis) in Bacillus velezensis (strain DSM 23117 / BGSC 10A6 / LMG 26770 / FZB42) (Bacillus amyloliquefaciens subsp. plantarum).
